Xylenes
Homo sapiens, Comparative Toxicogenomics Database, MeSH D014992

Xylenes results in increased expression of protein:
- CXCL8 (PMID 31734321)
- HSPA5 (PMID 12183065)

Xylenes results in decreased activity of protein:
- CAT (PMID 16169704)

Xylenes results in decreased expression of mRNA:
- FN1 (PMID 33064461)

Xylenes results in increased expression of mRNA:
- POLD4 (PMID 33064461)

Interactions in context:
- [Toluene co-treated with ethylbenzene co-treated with Xylenes] results in decreased methylation of ACE gene (PMID 26018793)
- [Toluene co-treated with ethylbenzene co-treated with Xylenes] results in increased expression of ACE mRNA (PMID 26018793)
- [Xylenes co-treated with Toluene] results in increased secretion of ALB protein (PMID 15895243)
- [Toluene co-treated with ethylbenzene co-treated with Xylenes] results in decreased expression of BMP8B mRNA (PMID 26018793)
- [Toluene co-treated with ethylbenzene co-treated with Xylenes] results in increased methylation of BMP8B gene (PMID 26018793)
- [Toluene co-treated with Xylenes co-treated with ethylbenzene] results in decreased expression of CACNG8 mRNA (PMID 33438815)
- [Toluene co-treated with Xylenes co-treated with ethylbenzene] results in increased methylation of CACNG8 gene (PMID 33438815)
- [Toluene co-treated with Xylenes co-treated with ethylbenzene] results in decreased expression of CAMKV mRNA (PMID 33438815)
- [Toluene co-treated with ethylbenzene co-treated with Xylenes] results in decreased methylation of CARMIL3 gene (PMID 26018793)
- [Toluene co-treated with ethylbenzene co-treated with Xylenes] results in increased expression of CARMIL3 mRNA (PMID 26018793)
- Xylenes inhibits the reaction [lipopolysaccharide, E coli O55-B5 results in increased secretion of CCL2 protein] (PMID 36416909)
- Xylenes inhibits the reaction [lipopolysaccharide, E coli O55-B5 results in increased secretion of CCL3 protein] (PMID 36416909)
- [Toluene co-treated with ethylbenzene co-treated with Xylenes] results in decreased methylation of CDCP2 gene (PMID 26018793)
- [Toluene co-treated with ethylbenzene co-treated with Xylenes] results in increased expression of CDCP2 mRNA (PMID 26018793)
- [Toluene co-treated with ethylbenzene co-treated with Xylenes] results in decreased expression of CLCN4 mRNA (PMID 26018793)
- [Toluene co-treated with ethylbenzene co-treated with Xylenes] results in increased methylation of CLCN4 gene (PMID 26018793)
- [Toluene co-treated with Xylenes co-treated with ethylbenzene] results in decreased expression of CLIP2 mRNA (PMID 33438815)
- [Toluene co-treated with Xylenes co-treated with ethylbenzene] results in increased methylation of CLIP2 gene (PMID 33438815)
- [Toluene co-treated with Xylenes co-treated with ethylbenzene] results in decreased expression of CNTNAP3 mRNA (PMID 33438815)
- [Toluene co-treated with Xylenes co-treated with ethylbenzene] results in increased methylation of CNTNAP3 gene (PMID 33438815)
- Xylenes inhibits the reaction [lipopolysaccharide, E coli O55-B5 results in increased secretion of CXCL8 protein] (PMID 36416909)
- CYP1A1 gene polymorphism affects the susceptibility to [Benzene co-treated with Toluene co-treated with ethylbenzene co-treated with Xylenes] (PMID 23138419)
- [Toluene co-treated with Xylenes co-treated with ethylbenzene] results in decreased expression of DISC1 mRNA (PMID 33438815)
- [Toluene co-treated with Xylenes] results in decreased expression of DISC1 mRNA (PMID 33438815)
- [Toluene co-treated with ethylbenzene co-treated with Xylenes] results in decreased methylation of DPT gene (PMID 26018793)
- [Toluene co-treated with ethylbenzene co-treated with Xylenes] results in increased expression of DPT mRNA (PMID 26018793)
- [Toluene co-treated with ethylbenzene co-treated with Xylenes] results in decreased methylation of ENTPD1 gene (PMID 26018793)
- [Toluene co-treated with ethylbenzene co-treated with Xylenes] results in increased expression of ENTPD1 mRNA (PMID 26018793)
- [Toluene co-treated with ethylbenzene co-treated with Xylenes] results in decreased expression of FEZ2 mRNA (PMID 26018793)
- [Toluene co-treated with ethylbenzene co-treated with Xylenes] results in increased methylation of FEZ2 gene (PMID 26018793)
- [Toluene co-treated with ethylbenzene co-treated with Xylenes] results in decreased expression of FLVCR1 mRNA (PMID 26018793)
- [Toluene co-treated with ethylbenzene co-treated with Xylenes] results in increased methylation of FLVCR1 gene (PMID 26018793)
- [Toluene co-treated with Xylenes co-treated with ethylbenzene] results in decreased expression of FMR1 mRNA (PMID 33438815)
- [Toluene co-treated with Xylenes co-treated with ethylbenzene] results in increased methylation of FMR1 gene (PMID 33438815)
- [Toluene co-treated with Xylenes] results in decreased expression of FMR1 mRNA (PMID 33438815)
- [Toluene co-treated with Xylenes] results in increased methylation of FMR1 gene (PMID 33438815)
- [Toluene co-treated with Xylenes co-treated with ethylbenzene] results in decreased expression of GLS2 mRNA (PMID 33438815)
- [Toluene co-treated with Xylenes co-treated with ethylbenzene] results in increased methylation of GLS2 gene (PMID 33438815)
- [Toluene co-treated with Xylenes co-treated with ethylbenzene] results in decreased expression of GRM1 mRNA (PMID 33438815)
- [Toluene co-treated with Xylenes] results in decreased expression of GRM1 mRNA (PMID 33438815)
- [Toluene co-treated with ethylbenzene co-treated with Xylenes] results in decreased expression of H3C15 mRNA (PMID 26018793)
- [Toluene co-treated with ethylbenzene co-treated with Xylenes] results in increased methylation of H3C15 gene (PMID 26018793)
- [Toluene co-treated with Xylenes co-treated with ethylbenzene] results in decreased expression of IL1RAPL1 mRNA (PMID 33438815)
- [Toluene co-treated with ethylbenzene co-treated with Xylenes] results in decreased expression of KLF4 mRNA (PMID 26018793)
- [Toluene co-treated with ethylbenzene co-treated with Xylenes] results in increased methylation of KLF4 gene (PMID 26018793)
- [Toluene co-treated with Xylenes co-treated with ethylbenzene] results in decreased expression of MALAT1 mRNA (PMID 33438815)
- [Toluene co-treated with ethylbenzene co-treated with Xylenes] results in decreased expression of NAMPT mRNA (PMID 26018793)
- [Toluene co-treated with ethylbenzene co-treated with Xylenes] results in increased methylation of NAMPT gene (PMID 26018793)
- [Toluene co-treated with Xylenes] results in decreased expression of NOTCH1 mRNA (PMID 33438815)
- [Toluene co-treated with Xylenes] results in increased methylation of NOTCH1 gene (PMID 33438815)
- [Toluene co-treated with ethylbenzene co-treated with Xylenes] results in decreased expression of OTX1 mRNA (PMID 26018793)
- [Toluene co-treated with ethylbenzene co-treated with Xylenes] results in increased methylation of OTX1 gene (PMID 26018793)
- [Toluene co-treated with ethylbenzene co-treated with Xylenes] results in decreased expression of PAPLN mRNA (PMID 26018793)
- [Toluene co-treated with ethylbenzene co-treated with Xylenes] results in increased methylation of PAPLN gene (PMID 26018793)
- [Toluene co-treated with ethylbenzene co-treated with Xylenes] results in decreased expression of RAB11FIP1 mRNA (PMID 26018793)
- [Toluene co-treated with ethylbenzene co-treated with Xylenes] results in increased methylation of RAB11FIP1 gene (PMID 26018793)
- [Toluene co-treated with ethylbenzene co-treated with Xylenes] results in decreased expression of RP9P mRNA (PMID 26018793)
- [Toluene co-treated with ethylbenzene co-treated with Xylenes] results in increased methylation of RP9P gene (PMID 26018793)
- [Toluene co-treated with Xylenes co-treated with ethylbenzene] results in decreased expression of SHANK1 mRNA (PMID 33438815)
- [Toluene co-treated with Xylenes co-treated with ethylbenzene] results in decreased expression of SLITRK5 mRNA (PMID 33438815)
- [Toluene co-treated with Xylenes co-treated with ethylbenzene] results in decreased expression of SULT4A1 mRNA (PMID 33438815)
- [Toluene co-treated with Xylenes co-treated with ethylbenzene] results in increased methylation of SULT4A1 gene (PMID 33438815)
- [Toluene co-treated with Xylenes] results in decreased expression of SYT2 mRNA (PMID 33438815)
- Xylenes inhibits the reaction [lipopolysaccharide, E coli O55-B5 results in increased secretion of TNF protein] (PMID 36416909)
- [Toluene co-treated with Xylenes co-treated with ethylbenzene] results in decreased expression of TP73 mRNA (PMID 33438815)
- [Toluene co-treated with Xylenes co-treated with ethylbenzene] results in increased methylation of TP73 gene (PMID 33438815)
- [Toluene co-treated with ethylbenzene co-treated with Xylenes] results in decreased expression of WASHC2C mRNA (PMID 26018793)
- [Toluene co-treated with ethylbenzene co-treated with Xylenes] results in increased methylation of WASHC2C gene (PMID 26018793)
- [Toluene co-treated with Xylenes co-treated with ethylbenzene] results in decreased expression of WNT7B mRNA (PMID 33438815)
- [Toluene co-treated with Xylenes co-treated with ethylbenzene] results in increased methylation of WNT7B gene (PMID 33438815)
- [Toluene co-treated with Xylenes co-treated with ethylbenzene] results in decreased expression of YTHDF1 mRNA (PMID 33438815)

Effects on cell and tissue processes:
- [Toluene co-treated with Xylenes] affects DNA methylation on cytosine within a CG sequence, in Blood (PMID 33438815)
- [Toluene co-treated with Xylenes co-treated with ethylbenzene] affects DNA methylation on cytosine within a CG sequence, in Blood (PMID 33438815)
- [Benzene co-treated with Toluene co-treated with ethylbenzene co-treated with Xylenes] results in decreased regulation of mitotic nuclear division, in Mouth Mucosa (PMID 23138419)
